Organism: Homo sapiens

Regulation collected from pathway and interaction resources:
- AR (Androgen receptor) regulates transcription of [this gene product] [HTRIdb; PMID 20610535]

Intercellular roles and location: ecm, intracellular

Target: ESF1
Identifier: Q9H501
Protein name: ESF1 homolog